Regulatory network of MYO18B mRNA that reflect the survival outcome in hepatocellular carcinoma
Regulation of MYO18B mRNA by a network of C19MC miRNA-520G, IFN-γ, CEBPB, p53 and bFGF in hepatocellular carcinoma. Goodwin G. Jinesh, et al. Sci Rep. 2020;10:12371. PMC7378193, F7

Regulatory network of MYO18B mRNA that reflect the survival outcome in hepatocellular carcinoma. (A,B) Schematic showing MYO18B mRNA expression is inhibited by IFN-γ and bFGF through CEBPB (panel-A) but promotes the same in C19MC miR-520G stable cells (panel-B). (C) Schematic showing the requirement of CEBPB binding site within the regulatory regions of target genes to get enhanced transcription by IFN-γ. Note: IFI27 gene regulatory region do not harbor CEBPB binding sites but MYO18B has CEBPB binding sites. (D) Overall signaling pathway that reflects survival outcome in HCCs: based on experiments and clinical data.

Candidate Homo sapiens genes, from OCR of the figure and alias matching: MYO18B, IFI27, CEBPB, MYL5, IFNG, MYO1B
